MNXR177692: RXN0-5263.c

Reaction: trimethylamine + H2O = trimethylamine N-oxide + 2 e(-)
Not balanced or not checked.
Compounds:
- trimethylamine (MNXM1094294; chebi:58389), C3H10N, charge 1, SMILES C[NH+](C)C
- H2O (WATER; mnx:WATER), H2O, charge 0, SMILES [H]O[H]
- trimethylamine N-oxide (MNXM736072; chebi:15724), C3H9NO, charge 0, SMILES C[N+](C)(C)[O-]
- e(-) (MNXM861; chebi:10545)

The same reaction in each source database:
- ModelSEED rxn26268 (RXN0-5263.c): 3 H+ + (CH3)3NO + 2 e- = H2O + (CH3)3N
